Alpha-ribazole biosynthesis in Pseudomonas syringae pv. tomato (strain ATCC BAA-871 / DC3000)

Class: Nucleoside biosynthesis

Sub-pathway: alpha-ribazole from 5,6-dimethylbenzimidazole
Step 1 of 2: Nicotinate-nucleotide--dimethylbenzimidazole phosphoribosyltransferase, gene cobT (PSPTO_1715), UniProt Q885W6, EC 2.4.2.21
  5,6-dimethylbenzimidazole + nicotinate beta-D-ribonucleotide = alpha-ribazole 5'-phosphate + nicotinate + H(+) [RHEA:11196]
  Function: Catalyzes the synthesis of alpha-ribazole-5'-phosphate from nicotinate mononucleotide (NAMN) and 5,6-dimethylbenzimidazole (DMB).
  Evidence for the pathway: by sequence model
